Enzyme: CAMKK2
Organism: Homo sapiens
Modification: phosphorylation
Protein name: Calcium/calmodulin-dependent protein kinase kinase 2

Substrates and sites (the sources may list a subunit or partner of the modifying enzyme):
AKT1: Thr308 [PhosphoSite]
CAMK1: Thr177 [HPRD, KEA, PhosphoSite, REACH, RLIMS-P, SIGNOR, dbPTM, phosphoELM; PMID 7641687, 8253780, 9822657, 15262966, 24835252]
CAMK1D: Thr180 [dbPTM; PMID 12935886, 18669648]
CAMK4: Ser8 [KEA; PMID 8636117]; Ser15 [KEA; PMID 8636117]; Thr200 [HPRD, KEA, PhosphoSite, RLIMS-P, SIGNOR, dbPTM, phosphoELM; PMID 15143065, 7615569, 8621423, 8702940, 9163534, 9822657, 15262966, 15769749, 19506079]
CAMKK2: Thr85 [PhosphoSite, RLIMS-P; PMID 26395653, 28230171]; Thr483 [SIGNOR; PMID 22778263]
PRKAA1: Thr183 [KEA, PhosphoSite, SIGNOR; PMID 14511394, 14614828, 14985505, 15980064, 8910387, 21918180]; Thr198 [HPRD, KEA, PhosphoSite, phosphoELM; PMID 14511394, 14614828, 14985505, 15980064, 8910387]
PRKAA2: Thr172 [KEA, PhosphoSite, REACH, Reactome, SIGNOR, dbPTM; PMID 12413941, 14614828, 14976552, 15980064, 19958286, 31983283]
SIRT1: Ser27 [PhosphoSite, REACH, Sparser; PMID 25566462, 30422362]; Ser47 [PhosphoSite, REACH, Sparser; PMID 25566462, 30422362]